MNXR202020: reaction in the MetaNetX namespace

Reaction: AH2 + yaequinolone E = peniprequinolone + A
Not balanced or not checked.

The same reaction in each source database:
- Rhea 74003: peniprequinolone + A = yaequinolone E + AH2
